Celsr1
Organism: Mus musculus
Protein name: Cadherin EGF LAG seven-pass G-type receptor 1

Ligands in cell-cell communication lists:
1. Psap (Prosaposin): listed by Baccin 2020, LIANA mouse consensus, OmniPath ligrecextra, Skelly 2018; secreted ligand; curators' verdict: not expressed; PMID 16169070
2. Mtch1 (Mitochondrial carrier homolog 1): listed by Cain 2020, Ding 2016